Relations of Homo sapiens PACS1 in Comparative Toxicogenomics Database, through Pathway Commons
Pathway Commons computed the links between genes from records about chemicals. Many just mean that two genes share a chemical or a treatment in the cited papers.

PACS1 has its state changed by AQP7 [PMID 11972053, 32406909]; AQP9 [PMID 11972053, 19341753, 32406909]; AS3MT [PMID 28537708, 32406909]; CTSL [PMID 23968587, 32406909]; GSTO1 [PMID 16930657, 32406909]; PNP [PMID 12928150, 19248796, 32406909]; SLCO1B1 [PMID 16479312, 32406909].
PACS1 is affected by 17beta-estradiol [PMID 23019147]; 17beta-hydroxy-5alpha-androstan-3-one [PMID 29581250]; FR900359 [PMID 37730182]; Resveratrol [PMID 23557933]; aristolochic acid A [PMID 33212167]; arsenite(3-) [PMID 32406909]; bisphenol A [PMID 31601247]; cadmium atom [PMID 35301059]; caffeine [PMID 35688186]; calcitriol [PMID 21592394]; cisplatin [PMID 27392435]; dicrotophos [PMID 28302478]; doxorubicin [PMID 29803840]; ivermectin [PMID 32959892]; lead(0) [PMID 28903495]; ozone [PMID 35430440]; paracetamol [PMID 29067470]; temozolomide [PMID 31758290]; testosterone [PMID 21592394].
PACS1 is in a complex with G3BP1.